# Metocurine iodide Drug Metabolism (SMP0130805)

Organism: Homo sapiens
Category: Metabolite Pathway / Metabolic

## Description
Metocurine iodide is a drug that is not metabolized by the human body as determined by current research and biotransformer analysis. Metocurine iodide passes through the liver and is then excreted from the body mainly through the kidney.

## Proteins
Solute carrier organic anion transporter family member 1B1 (SLCO1B1, Q9Y6L6)

## Compounds and other labels in the diagram
Liver; Metocurine Iodide

## References
PMID 29126136, PMID 10358072, PMID 10601278, PMID 10644574